Pathway figure: Skeletal muscle releases to circulation several hormones denomined myokines acting as endocrine organ
Paper: Irisin, Two Years Later. Marta G. Novelle, et al. Int J Endocrinol. 2013;2013:746281. PMC3835481, F2

Caption: Skeletal muscle releases to circulation several hormones denomined myokines acting as endocrine organ. Thus during exercise PGC1α is activated inducing FNDC5 release which is cleaved to irisin. Irisin can act on different tissues, thereby brown adipose tissue activates UCP1 in mitochondria triggering transport protons chain in the mitochondrial membrane, resulting ATP increased and dissipating energy in form of heat. This process increases energy expenditure, reduces body weight, and improves metabolic parameters such as insulin sensitivity. Irisin on white adipose tissue stimulates BAT-like phenotypes changes, increasing PGC1α expression and thereby UCP1 and oxygen consumption while decreases WAT genes, process in which WAT stops behaving as energy reservoir for to use fat as energy source as in BAT, process named browning. For all of this, irisin has been proposed as a possible novel treatment in diabetes and obesity. Other target of irisin is nervous system where preliminary studies suggest that it could act on adipocyte metabolism through a novel neural pathway and on the other hand irisin induces neural proliferation and adequate neural differentiation, so it could also be a therapeutic target for neurodegenerative diseases such as Alzheimer or Parkinson.
